GBF1 (golgi brefeldin A resistant guanine nucleotide exchange factor 1)
Signalling relations curated in SPIKE. Organism: Homo sapiens.

Member of: GEFs (family)
Interacts with: PTP4A3 (Y2H) [PMID 17145710, 17353931]; COPB1 (IP) [PMID 19039328]; TNFRSF1B (Y2H) [PMID 14743216, 17145710]; SMARCC2 (IP) [PMID 16713569]; COPG1 (IP) [PMID 19039328]; ARHGEF1 (Y2H) [PMID 17145710]; YWHAB (Y2H) [PMID 17145710]; YWHAG (Y2H) [PMID 15324660, 17145710, 17353931]